Organism: Bacillus subtilis 168
Source: SubtiWiki functional category

Genes and their functions:
- mrnC (BSU_00950): maturation of 23S rRNA
   product: RNase Mini-III
   effectors: rplC binding to the precursor 23S rRNA stimulates MrnC activity [PMID 19154332]
- ndoA (BSU_04660): unknown
   product: mRNA interferase
   reaction: specifically cleaves a five-base sequence, UACAU [PMID 21763692]
   effectors: the activity is inhibited by the interaction with ndoAI [PMID 17416361]
- rae1 (BSU_00970): ribosome-dependent mRNA decay
   product: A site endoribonuclease
   reaction: cleavage of mRNA upstream of stalled ribosomes [PMID 40902002]
- rnc (BSU_15930): processing and degradation of RNA molecules
   product: endoribonuclease III
   reaction: Endonucleolytic cleavage to 5'-phosphomonoester (according to UniProt); cleaves 16S rRNA 2 nts downstream of the 3' end [PMID 26883633]; cleaves both 5'- and 3'-sites of the small cytoplasmic RNA precursor (scr); degradation of txpA mRNA-FFCE5AD9E04E6D5F7970E89781C545E7DBDF45F0 RNA duplex (encoded on the Skin element) [PMID 23300471]; degradation of yonT mRNA-SR6 RNA duplex (encoded on the [[SP-beta prophage]]) [PMID 23300471]; degradation of the roxS-ytdI and roxS-sucC RNA duplexes [PMID 25643072]; cleaves RNA within long-range intramolecular structures [PMID 39883015]
   localization: cytoplasm (according to Swiss-Prot)
   essential: yes
- rnhB (BSU_16060): endonucleolytic cleavage of RNA in RNA-DNA hybrid molecules
   product: RNase HII
   EC: 3.1.26.4
   reaction: Endonucleolytic cleavage to 5'-phosphomonoester (according to UniProt); incises DNA-RNA duplexes at aingle rNMPs [PMID 29078353]; removal of single rNMPs incorporated into DNA by DNA polymerase during DNA replication  [PMID 23882084]
   cofactors: Mg2+, Mn2+ [PMID 29084857]
   localization: recruited to the replication forks [PMID 39195267]
- rnhC (BSU_28620): endonucleolytic cleavage of RNA in RNA-DNA hybrid molecules, processing of R-loops, maturation of Okazaki fragments
   product: Mn2+-dependent RNase HIII
   EC: 3.1.26.4
   reaction: maturation of Okazaki fragments (removal of RNA) (together with DNA polymerase I) [PMID 30670546]; Endonucleolytic cleavage to 5'-phosphomonoester (according to UniProt)
   cofactors: Mn2+ [PMID 29084857]
   localization: recruited to the replication forks [PMID 39195267]
- rnjB (BSU_16780): RNA processing and degradation
   product: RNase J2
   reaction: endoribonuclease, involved in processing of thrS mRNA
   localization: cytoplasm, colocalizes with the ribosomes [PMID 27708634]
- rnmV (BSU_00410): 5S ribosomal RNA maturation
   product: endoribonuclease M5
   reaction: Endonucleolytic cleavage of RNA, removing 21 and 42 nucleotides, respectively, from the 5'- and 3'-termini of a 5S-rRNA precursor (according to UniProt)
   cofactors: two Mg2+ ions [PMID 33541205]
   localization: cytoplasm (homogeneous) [PMID 16479537]
- rnpA (BSU_41050): cleavage of precursor sequences from the 5 ends of pre-tRNAs
   product: protein component of RNase P (substrate specificity)
   EC: 3.1.26.5
   reaction: Endonucleolytic cleavage of RNA, removing 5'-extranucleotides from tRNA precursor (according to UniProt); 5' end maturation of tmRNA [PMID 25402410]
   kinetics: KD (rnpA-rnpB interaction): 40 nM [PMID 15337847]
   essential: yes
- rny (BSU_16960): RNA processing and degradation
   product: RNase Y
   EC: 3.1.4.16
   reaction: processing, maturation and degradation of mRNAs, see RNase Y targets; RNase Y cleaves S-box mgtE riboswitch RNAs in vivo and in vitro [PMID 19779461]; preference for 5' monophosphorylated substrate in vitro [PMID 19779461]; endonucleolytic cleavage [PMID 19779461]; required for the processing of the gapA operon mRNA [PMID 19193632]; cleavage activity appears sensitive to downstream secondary structure [PMID 19779461]; RNase Y initiates the degradation of rpsO mRNA [PMID 20418391]; RNase Y is responsible for the degradation of 23S rRNA, 16S rRNA, and mRNAs in aging spores [PMID 22209493]; RNase Y cleaves the leader of the cwlO mRNA at a stem-loop structure [PMID 24163346]; 3' end maturation of RNase P RNA and scRNA [PMID 25402410]
   cofactors: requires Mg2+, which can be replaced by Zn2+ or Mn2+ ions, [PMID 19779461]
   effectors: appears sensitive to downstream secondary structure [PMID 19779461]; interaction of RNase Y with the complex of ricA-ricF-ricT stimulates the degradation and maturation of several polycistronic mRNAs [PMID 29794222, 26434553]; interaction of RNase Y with the complex of eno and SR7P stimulates the degradation and maturation of several target RNAs [PMID 32752915]
   localization: cell membrane, single-pass membrane protein [PMID 18763711, 17005971, 19820159, 27708634, 32071272, 34417617]; forms foci at the site of septation [PMID 23060960]
- rnz (BSU_23840): processing of CCA-less tRNA precursors
   product: endoribonuclease Z
   EC: 3.1.26.11
   reaction: Endonucleolytic cleavage of RNA, removing extra 3' nucleotides from tRNA precursor, generating 3' termini of tRNAs. A 3'-hydroxy group is left at the tRNA terminus and a 5'-phosphoryl group is left at the trailer molecule (according to UniProt); 3' end maturation of tmRNA [PMID 25402410]
   essential: yes
- yloC (BSU_15660): unknown
   product: endoribonuclease YloC
   reaction: cleavage of single-stranded RNA, preferentially at U residues [PMID 34815358]
   cofactors: Mn2+ [PMID 34815358]
- yqfG (BSU_25320): 16S rRNA maturation
   product: RNase M16
   reaction: maturation of the 3' end of 16S rRNA [PMID 29873764]
   localization: cytoplasm (according to UniProt)
   essential: yes
- yurI (BSU_32540): extracellular RNA degradation
   product: extracellular RNase Bsn
   localization: extracellular (signal peptide) [PMID 18957862]

This is the category Endoribonucleases

Parent categories: Information processing > RNA synthesis and degradation > RNases
